Ligand: E9Q4F3
Organism: Mus musculus

Receptors in cell-cell communication lists:
- A0A0R4J100: listed by OmniPath ligrecextra; PMID 32196115
- Adrb2 (Beta-2 adrenergic receptor): listed by OmniPath ligrecextra; PMID 32196115
- Adrb3 (Beta-3 adrenergic receptor): listed by OmniPath ligrecextra; PMID 32196115
- Gpr20 (G protein-coupled receptor 20): listed by OmniPath ligrecextra; PMID 32196115
- Pth1r (Parathyroid hormone/parathyroid hormone-related peptide receptor): listed by OmniPath ligrecextra; PMID 32196115
- Ramp2 (Receptor activity-modifying protein 2): listed by OmniPath ligrecextra; PMID 32196115
- Ramp3 (Receptor activity-modifying protein 3): listed by OmniPath ligrecextra; PMID 32196115
- Tshr (Thyrotropin receptor): listed by OmniPath ligrecextra; stimulation; PMID 15571461, 35940205, 12045258, 2558651, 35940204, 20181794
- Vipr1 (Vasoactive intestinal polypeptide receptor 1): listed by OmniPath ligrecextra; PMID 32196115